Organism: Streptococcus pyogenes serotype M12 (strain MGAS9429)

Sub-pathway: L-seryl-tRNA(Sec) from L-serine and tRNA(Sec)
Step 1 of 1: Serine--tRNA ligase, gene serS (MGAS9429_Spy1485), UniProt Q1JKF1, EC 6.1.1.11
  tRNA(Ser) + L-serine + ATP = L-seryl-tRNA(Ser) + AMP + diphosphate + H(+) [RHEA:12292]
  tRNA(Sec) + L-serine + ATP = L-seryl-tRNA(Sec) + AMP + diphosphate + H(+) [RHEA:42580]
  Location: Cytoplasm
  Function: Catalyzes the attachment of serine to tRNA(Ser). Is also able to aminoacylate tRNA(Sec) with serine, to form the misacylated tRNA L-seryl-tRNA(Sec), which will be further converted into selenocysteinyl-tRNA(Sec).
  Evidence for the pathway: by sequence model

Pathway: selenocysteinyl-tRNA(Sec) biosynthesis (aminoacyl-trna biosynthesis) in Streptococcus pyogenes serotype M12 (strain MGAS9429).
